ATF1
Type: protein
Organism: Homo sapiens
Identifier: P18846
Protein name: Cyclic AMP-dependent transcription factor ATF-1

Curated causal relations that act on it:
HNF1B (Hepatocyte nuclear factor 1-beta) up-regulates the activity of ATF1 by binding.
  Evidence (PMID 9671480; Homo sapiens, HEK-293 cell; 2): The mammalian two-hybrid system showed that the region aa 393 to 476 of LFB3 is involved in the interaction with CREB or ATF1. The importance of this region for mediating cAMP induction was confirmed in transient transfection assays.

PPP2R5C (Serine/threonine-protein phosphatase 2A 56 kDa regulatory subunit gamma isoform) up-regulates ATF1 by dephosphorylation at Ser44 (ESEESQDsSDSIGSS), Ser36 (AQQVSSLsESEESQD), Ser41 (SLSESEEsQDSSDSI), Ser38 (QVSSLSEsEESQDSS).
  Evidence (PMID 20730097; Homo sapiens): We propose that constitutive hyperphosphorylation by ck1/ck2 maintains atf1 in an inactive state that promotes transcriptional repression. Pp2a/b56c antagonizes phosphorylation of atm sites in both creb and atf4
  Evidence (PMID 20730097; Homo sapiens): We propose that constitutive hyperphosphorylation by ck1/ck2 maintains atf1 in an inactive state that promotes transcriptional repression. Pp2a/b56c antagonizes phosphorylation of atm sites in both creb and atf1
  Evidence (PMID 20730097; Homo sapiens): We propose that constitutive hyperphosphorylation by ck1/ck2 maintains atf1 in an inactive state that promotes transcriptional repression. Pp2a/b56c antagonizes phosphorylation of atm sites in both creb and atf2
  Evidence (PMID 20730097; Homo sapiens): We propose that constitutive hyperphosphorylation by ck1/ck2 maintains atf1 in an inactive state that promotes transcriptional repression. Pp2a/b56c antagonizes phosphorylation of atm sites in both creb and atf5

ATM (Serine-protein kinase ATM) up-regulates the activity of ATF1 by phosphorylation at Ser51 (SSDSIGSsQKAHGIL).
  Evidence (PMID 20730097; Homo sapiens): Exposure to DNA damage further induced ATF1 phosphorylation on Ser-51 by ATM in a manner that required prior phosphorylation of the upstream CK residues.

CAMK1 (Calcium/calmodulin-dependent protein kinase type 1) up-regulates the activity of ATF1 by phosphorylation at Ser63 (GILARRPsYRKILKD).
  Evidence (PMID 8663317; in vitro): Phosphopeptide mapping analysis and Western blotting studies demonstrated that in vitro, CaMK II phosphorylates only Ser63 (corresponding to Ser133 of CREB), which is essential for the activation, and not Ser72 (corresponding to Ser142 of CREB), which is a negative regulation site.

CAMK2G (Calcium/calmodulin-dependent protein kinase type II subunit gamma) up-regulates the activity of ATF1 by phosphorylation at Ser63 (GILARRPsYRKILKD).
  Evidence (PMID 8663317): Phosphopeptide mapping analysis and Western blotting studies demonstrated that in vitro, CaMK II phosphorylates only Ser63 (corresponding to Ser133 of CREB), which is essential for the activation, and not Ser72 (corresponding to Ser142 of CREB), which is a negative regulation site.

CDK3 (Cyclin-dependent kinase 3) up-regulates ATF1 by phosphorylation at Ser63 (GILARRPsYRKILKD).
  Evidence (PMID 18794154; Homo sapiens, glioblastoma cell, brain): Cyclin-dependent kinase 3-mediated activating transcription factor 1 phosphorylation enhances cell transformationwe found that cdk3 phosphorylates activating transcription factor 1 (atf1) at serine 63 and enhances the transactivation and transcriptional activities of atf1.

CSNK2A1 (Casein kinase II subunit alpha) up-regulates ATF1 by phosphorylation at Ser63 (GILARRPsYRKILKD).
  Evidence (PMID 8663317; Homo sapiens): Camk ii phosphorylates only ser63 (corresponding to ser133 of creb), which is essential for the activation, and not ser72 (corresponding to ser142 of creb), which is a negative regulation site

PRKACA (cAMP-dependent protein kinase catalytic subunit alpha) up-regulates the activity of ATF1 by phosphorylation at Ser63 (GILARRPsYRKILKD).
  Evidence (PMID 9016641; in vitro): PKA catalytic subunit phosphorylates ATF-1 at Ser63 and that phosphorylation is essential for efficient DNA binding by ATF-1.

RPS6KA3 (Ribosomal protein S6 kinase alpha-3) up-regulates the activity of ATF1 by phosphorylation.
  Evidence (PMID 10723128; Homo sapiens): ATF1 and CREB can be phosphorylated by Rsk2 which is a protein kinase directly activated by Erk MAP kinase. These results suggest a signaling pathway in which Erk MAP kinase activates the c-fos enhancer by direct phosphorylation of p62TCF and by activation of Rsk related kinases that phosphorylate ATF1 and CREB. ATF1 and CREB can be phosphorylated by Rsk2 which is a protein kinase directly activated by Erk MAP kinases.

RPS6KA4 (Ribosomal protein S6 kinase alpha-4) up-regulates the activity of ATF1 by phosphorylation at Ser63 (GILARRPsYRKILKD).
  Evidence (PMID 11909979; Mus musculus, fibroblast): Using embryonic fibroblasts derived from these mice we were able to demonstrate an important role for these enzymes in the activation of CREB and the closely related transcription factor ATF1.   Our results clearly demonstrate that MSK1 and MSK2 are the major, if not the only, protein kinases that mediate the phosphorylation of CREB at Ser133 and of ATF1 at Ser63 in fibroblasts

RPS6KA4 (Ribosomal protein S6 kinase alpha-4) up-regulates ATF1 by phosphorylation.
  Evidence (PMID 20626350; Homo sapiens): Msk1 and msk2 directly phosphorilate and activate transcription factors such as creb1, atf1.
  Evidence (PMID 11909979; Homo sapiens): Msk1 and msk2 directly phosphorilate and activate transcription factors such as creb1, atf1.

RPS6KA5 (Ribosomal protein S6 kinase alpha-5) up-regulates the activity of ATF1 by phosphorylation at Ser63 (GILARRPsYRKILKD).
  Evidence (PMID 11909979; Mus musculus, fibroblast): Using embryonic fibroblasts derived from these mice we were able to demonstrate an important role for these enzymes in the activation of CREB and the closely related transcription factor ATF1.   Our results clearly demonstrate that MSK1 and MSK2 are the major, if not the only, protein kinases that mediate the phosphorylation of CREB at Ser133 and of ATF1 at Ser63 in fibroblasts
  Evidence (PMID 12414794; Homo sapiens): We find that activation of the c-jun promoter through the atf1 site requires phosphorylation of atf1 at serine 63. atf1 can be phosphorylated by mitogen- and stress-activated protein kinase 1 (msk1), which is activated by egf and erk1/2.

CSNK2A1 (Casein kinase II subunit alpha) down-regulates ATF1 by phosphorylation at Ser38 (QVSSLSEsEESQDSS), Ser44 (ESEESQDsSDSIGSS), Ser36 (AQQVSSLsESEESQD), Ser41 (SLSESEEsQDSSDSI).
  Evidence (PMID 20730097; Homo sapiens): These data suggested that atf1 is always hyperphosphorylated on the ck sites in vivo. Also, the antibody reactivity suggested that in addition to ser-36 and ser-41, ser-38 and ser-44 were phosphorylated in vivo. To accommodate these findings, we propose that constitutive hyperphosphorylation by ck1/ck2 maintains atf1 in an inactive state that promotes transcriptional repression.
  Evidence (PMID 20730097; Homo sapiens): Although the functional impact of ck-mediated atf1 phosphorylation is still unclear, we found that mutation of ser-36 and ser-41 increased cbp kix domain binding by up to four fold (fig. 2g). This result is consistent with the negative impact of ck-mediated phosphorylation on cbp binding affinity of creb that we previously reported